Organism: Thermoanaerobacter brockii (Thermoanaerobium brockii)

Member: Alpha,alpha-trehalose phosphorylase, gene treP, UniProt Q8L164, EC 2.4.1.64
  alpha,alpha-trehalose + phosphate = beta-D-glucose 1-phosphate + D-glucose [RHEA:23512]
  Regulation: Inhibited by Cu(2+), Hg(2+), Mg(2+), Mn(2+), Pb(2+) and Zn(2+).
  Function: Catalyzes the reversible phosphorolytic cleavage of trehalose. Phosphorolysis is specific for trehalose, but D-xylose, D-galactose, L-arabinose, D-fucose, L-fucose, D-glucosamine and 2-deoxy D-glucose can act as substitutes for D-glucose in the synthetic reaction.

Pathway: trehalose degradation (glycan degradation) in Thermoanaerobacter brockii (Thermoanaerobium brockii).
